# Arylamine N-acetyltransferase 2 (gene NAT2, UniProt A9X7X6, HMDBP11514, locus 8p22)

Organism: Homo sapiens
Type: enzyme
General function: Involved in acetyltransferase activity
Domains: Acetyltransf_2 (PF00797)

## Reactions
Acetyl-CoA+an arylamine = Coenzyme A+an N-acetylarylamine (experimental data)
Paraxanthine = 5-Acetylamino-6-formylamino-3-methyluracil (experimental data; R07940)
reaction R08036 (experimental data)
reaction R08248 (experimental data)
reaction R08250 (experimental data)

## Associated metabolites
3-Aminosalicylic acid

## Gene Ontology
Function: acetyltransferase activity; acyltransferase activity; transferase activity, transferring acyl groups other than amino-acyl groups; transferase activity, transferring acyl groups; transferase activity; catalytic activity
Process: metabolic process

## References
PMID 18304320